Pathway figure: Pathogenesis of diclofenac induced immunoallergic hepatitis in a canine model of liver injury
Paper: The pathogenesis of diclofenac induced immunoallergic hepatitis in a canine model of liver injury. Saravanakumar Selvaraj, et al. Oncotarget. 2017 Dec 8;8(64):107763-107824. PMC5746105, F17
Text mining of the figure suggests these Homo sapiens genes: GATM, ARG2, CXADR, CAD, CTH, DMGDH, AGA, DPYD, PTPRJ, CD83, TNF, CCL20, NOX4, DCXR, CHEK2, NFKBIA, CFB, CALY, CYLD, KIT, CTSB, FOS, PRKCSH, PSMB8, VWF, FGF9, EIF4E2, RHOA, YBX3, EAF2, TFRC, CLU, TST, ACSL4, BTG3, TPM4, FASN, KL, GALNT2, CUBN, GLYCTK, SCRN3, PLAUR, WNK4, EGF, A4GALT, GEM

Caption: A visualization of kidney enriched pathway terms and biological processes computed with the ClueGo and the GeneXplain software of high dose treated animals. (Panel A) Network constructed by the plug-in ClueGO of the Cytoscape software. (Panel B) Networks constructed manually using the GeneXplain platform. The enriched biological processes and pathways were annotated with the GeneXplain platform and visualized with the Cytoscape software version 3.4. The red and green color nodes illustrate up- and down- regulated genes, respectively.
